Category: neurexins
Organism: Homo sapiens
Source: HPMR, functional category of intercellular communication
Parent category: receptor

Members (4):
- CNTNAP1, NRXN1, NRXN2, NRXN3